Curated chemical-gene interactions, Comparative Toxicogenomics Database
Organism: Mus musculus

The compound results in increased secretion of protein:
- Tnf (PMID 33929904)

Interactions in context:
- [the compound co-treated with lipopolysaccharide, Escherichia coli O111 B4] results in increased activity of CASP1 protein (PMID 33929904)
- the compound inhibits the reaction [lipopolysaccharide, Escherichia coli O111 B4 results in increased expression of IL10 mRNA] (PMID 33929904)
- the compound inhibits the reaction [lipopolysaccharide, Escherichia coli O111 B4 results in increased expression of IL1A mRNA] (PMID 33929904)
- [the compound co-treated with lipopolysaccharide, Escherichia coli O111 B4] results in increased expression of and results in increased secretion of IL1B protein (PMID 33929904)
- the compound inhibits the reaction [lipopolysaccharide, Escherichia coli O111 B4 results in increased expression of IL1B mRNA] (PMID 33929904)
- the compound inhibits the reaction [lipopolysaccharide, Escherichia coli O111 B4 results in increased secretion of TNF protein] (PMID 33929904)

Effects on cell and tissue processes:
- the compound results in decreased cellular metabolic process, in RAW 264.7 Cells (PMID 33929904)
- the compound results in decreased cellular respiration, in RAW 264.7 Cells (PMID 33929904)
- [the compound co-treated with lipopolysaccharide, Escherichia coli O111 B4] results in increased inflammasome complex, in RAW 264.7 Cells (PMID 33929904)
- the compound affects reactive oxygen species metabolic process, in RAW 264.7 Cells, Mitochondria (PMID 33929904)
- [the compound affects reactive oxygen species metabolic process] which results in decreased abundance of Reactive Oxygen Species, in RAW 264.7 Cells, Mitochondria (PMID 33929904)
- the compound affects regulation of mitochondrial membrane potential, in RAW 264.7 Cells, Mitochondria (PMID 33929904)

Compound: trimethyltin hydroxide (MeSH C037718)
